Ortholog: amphoterin-induced protein
KEGG ortholog K22529
Symbol: AMIGO

[Functional classification]
* KEGG Orthology (KO) > Not Included in Pathway or Brite > Unclassified: signaling and cellular processes > Structural proteins

[Genes in model organisms]
* Homo sapiens (human): AMIGO2, AMIGO3, AMIGO1
* Mus musculus (house mouse): Amigo2, Amigo1, Amigo3
* Rattus norvegicus (rat): Amigo1, Amigo2, Amigo3
* Danio rerio (zebrafish): amigo3, amigo1, 101883217, 110438334

[References]
* Kuja-Panula J et al. AMIGO, a transmembrane protein implicated in axon tract development, defines a novel protein family with leucine-rich repeats. J Cell Biol 160:963-73 (2003) PMID:12629050
